A compound

Properties
  Formula: C18H28O3
  Exact mass: 292.2038
  Mol weight: 292.41

This compound is 17beta-Hydroxy-2-oxa-5alpha-androstan-3-one.
KEGG compound C14911

Cross-references
  PubChem: 17395909
  ChEBI: 79436
  J-GLOBAL: J2.790.710E
